# Calsyntenin;StructuralAndAdhesion
Organism: Homo sapiens
Source: Surfaceome, subclasses

Members (3):
- CLSTN1, CLSTN2, CLSTN3